# Tacrine hydrochloride (USP)
KEGG drug D02068
Also called: Cognex (TN)

Properties:
* Formula: C13H14N2. HCl
* Exact mass: 234.0924
* Mol weight: 234.7246

Efficacy:
* Dementia therapeutic agent, Acetylcholinesterase inhibitor

Targets:
* ACHE

Pathways of the targets:
* Glycerophospholipid metabolism (hsa00564)
* Cholinergic synapse (hsa04725)

Metabolism:
* Enzyme: CYP1A2

Class:
* Neuropsychiatric agent
* DG01595  Cholinesterase inhibitor
* DG01593  Acetylcholinesterase inhibitor
* Metabolizing enzyme substrate
* DG01892  CYP1A2 substrate

Classification:
* Anatomical Therapeutic Chemical (ATC) classification > N NERVOUS SYSTEM > N06 PSYCHOANALEPTICS > N06D ANTI-DEMENTIA DRUGS > N06DA Anticholinesterases > N06DA01 Tacrine
* Drug groups > Neuropsychiatric agent > DG01595  Cholinesterase inhibitor > DG01593  Acetylcholinesterase inhibitor > DG00982  Tacrine
* Drug groups > Metabolizing enzyme substrate > DG01892  CYP1A2 substrate > DG00982  Tacrine
* Target-based classification of drugs > Enzymes > Hydrolases (EC3) > Carboxylic-ester hydrolases > ACHE
* Drug metabolizing enzymes and transporters [br08309.html] > Drug metabolizing enzymes

Comment:
* Acridine derivative
* Cognition adjuvant, Dementia symptoms treatment adjunct
* ATC code: N06DA01
* Chemical structure group: DG00982

Cross-references:
* CAS: 1684-40-8
* PubChem: 7849130
* LigandBox: D02068
* NIKKAJI: J237.894I
